2 Farnesyl diphosphate + NADPH => NADP+ + Squalene + 2 Pyrophosphate ( Steroids metabolism )

Organism: Homo sapiens
Source: INOH (Pathway Commons 12) MI0031680

Steps in order:

1. Transference
Reaction: 2 Farnesyl diphosphate -> Presqualene diphosphate + Pyrophosphate
Compartment: cell
Enzyme or catalyst: FDFT1
Where:
  Farnesyl diphosphate = 2-trans,6-trans-farnesyl diphosphate
Leads to: step 2

2. Transference
Reaction: NADPH + Presqualene diphosphate -> Squalene + NADP+ + Pyrophosphate
Compartment: cell
Enzyme or catalyst: FDFT1

Participating genes (1): FDFT1